schizandrin B
Homo sapiens, Comparative Toxicogenomics Database, MeSH C015499

Schizandrin B results in decreased expression of mRNA:
- COL1A1, COL4A1 (PMID 31697999)
- CCND1 (PMID 18161920)

Schizandrin B results in increased expression of mRNA:
- CYP3A4 (PMID 16267138)

Interactions in context:
- schizandrin B inhibits the reaction [TGFB1 protein results in decreased expression of CDH1 mRNA] (PMID 31697999)
- schizandrin B inhibits the reaction [TGFB1 protein results in decreased expression of CDH1 protein] (PMID 31697999)
- MIR30E mRNA affects the reaction [schizandrin B inhibits the reaction [TGFB1 protein results in increased expression of COL1A1 mRNA]] (PMID 31697999)
- MIR30E mRNA affects the reaction [schizandrin B results in decreased expression of COL1A1 mRNA] (PMID 31697999)
- schizandrin B inhibits the reaction [TGFB1 protein results in increased expression of COL1A1 mRNA] (PMID 31697999)
- MIR30E mRNA affects the reaction [schizandrin B inhibits the reaction [TGFB1 protein results in increased expression of COL4A1 mRNA]] (PMID 31697999)
- MIR30E mRNA affects the reaction [schizandrin B results in decreased expression of COL4A1 mRNA] (PMID 31697999)
- schizandrin B inhibits the reaction [TGFB1 protein results in increased expression of COL4A1 mRNA] (PMID 31697999)
- [Benzo(a)pyrene co-treated with schizandrin B] results in increased expression of HMOX1 mRNA (PMID 25946486)
- [Benzo(a)pyrene co-treated with schizandrin B] results in increased expression of HMOX1 protein (PMID 25946486)
- NFE2L2 mutant form inhibits the reaction [[Benzo(a)pyrene co-treated with schizandrin B] results in increased expression of HMOX1 mRNA] (PMID 25946486)
- NFE2L2 mutant form inhibits the reaction [[Benzo(a)pyrene co-treated with schizandrin B] results in increased expression of HMOX1 protein] (PMID 25946486)
- schizandrin B affects the reaction [TGFB1 protein results in decreased expression of MIR30B mRNA] (PMID 31697999)
- schizandrin B promotes the reaction [TGFB1 protein results in decreased expression of MIR30D mRNA] (PMID 31697999)
- schizandrin B inhibits the reaction [TGFB1 protein results in decreased expression of MIR30E mRNA] (PMID 31697999)
- [Benzo(a)pyrene co-treated with schizandrin B] results in increased expression of NFE2L2 mRNA (PMID 25946486)
- [Benzo(a)pyrene co-treated with schizandrin B] results in increased expression of NFE2L2 protein (PMID 25946486)
- NFE2L2 mutant form inhibits the reaction [[Benzo(a)pyrene co-treated with schizandrin B] results in increased expression of NQO1 mRNA] (PMID 25946486)
- NFE2L2 mutant form inhibits the reaction [[Benzo(a)pyrene co-treated with schizandrin B] results in increased expression of NQO1 protein] (PMID 25946486)
- NFE2L2 mutant form inhibits the reaction [[Benzo(a)pyrene co-treated with schizandrin B] results in increased expression of SOD1 mRNA] (PMID 25946486)
- [Benzo(a)pyrene co-treated with schizandrin B] results in increased expression of NQO1 mRNA (PMID 25946486)
- [Benzo(a)pyrene co-treated with schizandrin B] results in increased expression of NQO1 protein (PMID 25946486)
- schizandrin B binds to and results in increased activity of NR1I2 protein (PMID 16267138)
- schizandrin B inhibits the reaction [TGFB1 protein results in increased expression of SNAI1 mRNA] (PMID 31697999)
- [schizandrin B co-treated with TGFB1 protein] results in decreased expression of SNAI2 protein (PMID 31697999)
- schizandrin B inhibits the reaction [TGFB1 protein results in increased expression of SNAI2 mRNA] (PMID 31697999)
- [Benzo(a)pyrene co-treated with schizandrin B] results in increased expression of SOD1 mRNA (PMID 25946486)
- [schizandrin B co-treated with TGFB1 protein] results in decreased expression of ZEB2 protein (PMID 31697999)

Effects on cell and tissue processes:
- NFE2L2 mutant form inhibits the reaction [schizandrin B inhibits the reaction [Benzo(a)pyrene results in increased cell death]], in Trophoblasts, Cell Line (PMID 25946486)
- schizandrin B inhibits the reaction [Benzo(a)pyrene results in increased cell death], in Trophoblasts, Cell Line (PMID 25946486)
- MIR30E mRNA affects the reaction [schizandrin B results in decreased collagen biosynthetic process], in Kidney Tubules, Proximal, Epithelial Cells, Cell Line, Transformed (PMID 31697999)
- schizandrin B inhibits the reaction [TGFB1 protein results in increased collagen biosynthetic process], in Kidney Tubules, Proximal, Epithelial Cells, Cell Line, Transformed (PMID 31697999)
- schizandrin B results in decreased collagen biosynthetic process, in Kidney Tubules, Proximal, Epithelial Cells, Cell Line, Transformed (PMID 31697999)
- [Benzo(a)pyrene co-treated with schizandrin B] results in increased superoxide dismutase activity, in Trophoblasts, Cell Line (PMID 25946486)
- NFE2L2 mutant form inhibits the reaction [[Benzo(a)pyrene co-treated with schizandrin B] results in increased superoxide dismutase activity], in Trophoblasts, Cell Line (PMID 25946486)
